Left side:
- a ganglioside Fuc-GA1 [α-L-Fuc-(1→2)-β-D-Gal-(1→3)-β-D-GalNAc-(1→4)-β-D-Gal-(1→4)-β-D-Glc-Cer]: CHEBI:90262; formula C36H60N2O27R2, charge 0; SMILES *C(=O)N[C@@H](CO[C@@H]1O[C@H](CO)[C@@H](O[C@@H]2O[C@H](CO)[C@H](O[C@@H]3O[C@H](CO)[C@H](O)[C@H](O[C@@H]4O[C@H](CO)[C@H](O)[C@H](O)[C@H]4O[C@@H]4O[C@@H](C)[C@@H](O)[C@@H](O)[C@@H]4O)[C@H]3NC(C)=O)[C@H](O)[C@H]2O)[C@H](O)[C@H]1O)[C@@H](*)O
- UDP-alpha-D-galactose [UDP-α-D-galactose(2−)]: CHEBI:66914; formula C15H22N2O17P2, charge -2; SMILES O=c1ccn([C@@H]2O[C@H](COP(=O)([O-])OP(=O)([O-])O[C@H]3O[C@H](CO)[C@H](O)[C@H](O)[C@H]3O)[C@@H](O)[C@H]2O)c(=O)[nH]1
Right side:
- a ganglioside Gal-(Fuc)-GA1 [α-D-galactosyl-(1→3)-[α-L-fucosyl-(1→2)]-β-D-galactosyl-(1→3)-N-acetyl-β-D-galactosaminyl-(1→4)-β-D-galactosyl-(1→4)-β-D-glucosyl-(1↔1')-ceramide]: CHEBI:142141; formula C42H70N2O32R2, charge 0; SMILES [1*][C@@H](O)[C@H](CO[C@@H]1O[C@H](CO)[C@@H](O[C@@H]2O[C@H](CO)[C@H](O[C@@H]3O[C@H](CO)[C@H](O)[C@H](O[C@@H]4O[C@H](CO)[C@H](O)[C@H](O[C@H]5O[C@H](CO)[C@H](O)[C@H](O)[C@H]5O)[C@H]4O[C@@H]4O[C@@H](C)[C@@H](O)[C@@H](O)[C@@H]4O)[C@H]3NC(C)=O)[C@H](O)[C@H]2O)[C@H](O)[C@H]1O)NC([2*])=O
- UDP [UDP(3−)]: CHEBI:58223; formula C9H11N2O12P2, charge -3; SMILES O=c1ccn([C@@H]2O[C@H](COP(=O)([O-])OP(=O)([O-])[O-])[C@@H](O)[C@H]2O)c(=O)[nH]1
- H(+) [hydron]: CHEBI:15378; formula H, charge 1; SMILES [H+]
Reaction SMILES (left to right): *C(=O)N[C@@H](CO[C@@H]1O[C@H](CO)[C@@H](O[C@@H]2O[C@H](CO)[C@H](O[C@@H]3O[C@H](CO)[C@H](O)[C@H](O[C@@H]4O[C@H](CO)[C@H](O)[C@H](O)[C@H]4O[C@@H]4O[C@@H](C)[C@@H](O)[C@@H](O)[C@@H]4O)[C@H]3NC(C)=O)[C@H](O)[C@H]2O)[C@H](O)[C@H]1O)[C@@H](*)O.O=C1C=CN([C@@H]2O[C@H](COP(=O)([O-])OP(=O)([O-])O[C@H]3O[C@H](CO)[C@H](O)[C@H](O)[C@H]3O)[C@@H](O)[C@H]2O)C(=O)N1>>[1*][C@@H](O)[C@H](CO[C@@H]1O[C@H](CO)[C@@H](O[C@@H]2O[C@H](CO)[C@H](O[C@@H]3O[C@H](CO)[C@H](O)[C@H](O[C@@H]4O[C@H](CO)[C@H](O)[C@H](O[C@H]5O[C@H](CO)[C@H](O)[C@H](O)[C@H]5O)[C@H]4O[C@@H]4O[C@@H](C)[C@@H](O)[C@@H](O)[C@@H]4O)[C@H]3NC(C)=O)[C@H](O)[C@H]2O)[C@H](O)[C@H]1O)NC([2*])=O.O=C1C=CN([C@@H]2O[C@H](COP(=O)([O-])OP(=O)([O-])[O-])[C@@H](O)[C@H]2O)C(=O)N1.[H+]
Status: preliminary, chemically balanced.

These participants make up RHEA:79675: a ganglioside Fuc-GA1 + UDP-alpha-D-galactose = a ganglioside Gal-(Fuc)-GA1 + UDP + H(+)
Comment: Both compounds have been experimentally shown but not their conversion. Based on the alpha-1,3 galactosyltransferase catalytic activity of enzymes such as A3GALT2 (U3KPV4) we infer this reaction takes place.
General form of 1 reaction(s):
- a ganglioside Fuc-GA1 (d18:1(4E)) + UDP-alpha-D-galactose = a ganglioside Gal-(Fuc)-GA1 (d18:1(4E)) + UDP + H(+) (RHEA:79979)
